RHEA:23464: glucuronylgalactosylproteoglycan 4-beta-N-acetylgalactosaminyltransferase

Enzyme classification: EC 2.4.1.174, glucuronylgalactosylproteoglycan 4-beta-N-acetylgalactosaminyltransferase
Equation: 3-O-(beta-D-GlcA-(1->3)-beta-D-Gal-(1->3)-beta-D-Gal-(1->4)-beta-D-Xyl)-L-seryl-[protein] + UDP-N-acetyl-alpha-D-galactosamine = 3-O-(beta-D-GalNAc-(1->4)-beta-D-GlcA-(1->3)-beta-D-Gal-(1->3)-beta-D-Gal-(1->4)-beta-D-Xyl)-L-seryl-[protein] + UDP + H(+)
Left side:
- 3-O-(beta-D-GlcA-(1->3)-beta-D-Gal-(1->3)-beta-D-Gal-(1->4)-beta-D-Xyl)-L-seryl-[protein]: GENERIC:12573; reactive part 3-O-(beta-D-glucuronosyl-(1->3)-beta-D-galactosyl-(1->3)-beta-D-galactosyl-(1->4)-beta-D-xylosyl)-L-serine residue (CHEBI:132093)
- UDP-N-acetyl-alpha-D-galactosamine [UDP-N-acetyl-α-D-galactosamine(2−)]: CHEBI:67138; formula C17H25N3O17P2, charge -2; SMILES CC(=O)N[C@H]1[C@@H](OP(=O)([O-])OP(=O)([O-])OC[C@H]2O[C@@H](n3ccc(=O)[nH]c3=O)[C@H](O)[C@@H]2O)O[C@H](CO)[C@H](O)[C@@H]1O
Right side:
- 3-O-(beta-D-GalNAc-(1->4)-beta-D-GlcA-(1->3)-beta-D-Gal-(1->3)-beta-D-Gal-(1->4)-beta-D-Xyl)-L-seryl-[protein]: GENERIC:12575; reactive part O(3)-(N-acetyl-beta-D-galactosaminyl-(1->4)-beta-D-glucuronosyl-(1->3)-beta-D-galactosyl-(1->3)-beta-D-galactosyl-(1->4)-beta-D-xylosyl)-L-serine residue (CHEBI:132105)
- UDP [UDP(3−)]: CHEBI:58223; formula C9H11N2O12P2, charge -3; SMILES O=c1ccn([C@@H]2O[C@H](COP(=O)([O-])OP(=O)([O-])[O-])[C@@H](O)[C@H]2O)c(=O)[nH]1
- H(+) [hydron]: CHEBI:15378; formula H, charge 1; SMILES [H+]
Reaction SMILES (left to right): *N[C@@H](CO[C@@H]1OC[C@@H](O[C@@H]2O[C@H](CO)[C@H](O)[C@H](O[C@@H]3O[C@H](CO)[C@H](O)[C@H](O[C@@H]4O[C@H](C(=O)[O-])[C@@H](O)[C@H](O)[C@H]4O)[C@H]3O)[C@H]2O)[C@H](O)[C@H]1O)C(*)=O.CC(=O)N[C@H]1[C@@H](OP(=O)([O-])OP(=O)([O-])OC[C@H]2O[C@@H](N3C=CC(=O)NC3=O)[C@H](O)[C@@H]2O)O[C@H](CO)[C@H](O)[C@@H]1O>>*N[C@@H](CO[C@@H]1OC[C@@H](O[C@@H]2O[C@H](CO)[C@H](O)[C@H](O[C@@H]3O[C@H](CO)[C@H](O)[C@H](O[C@@H]4O[C@H](C(=O)[O-])[C@@H](O[C@@H]5O[C@H](CO)[C@@H](O)[C@H](O)[C@H]5NC(C)=O)[C@H](O)[C@H]4O)[C@H]3O)[C@H]2O)[C@H](O)[C@H]1O)C(*)=O.O=C1C=CN([C@@H]2O[C@H](COP(=O)([O-])OP(=O)([O-])[O-])[C@@H](O)[C@H]2O)C(=O)N1.[H+]
Status: approved, chemically balanced.
Gene Ontology function: GO:0047237 glucuronylgalactosylproteoglycan 4-beta-N-acetylgalactosaminyltransferase activity
Cross-references: MetaCyc 2.4.1.174-RXN; KEGG R05929

Enzymes curated in Swiss-Prot (5 proteins, 3 organisms):
- Caenorhabditis elegans: sqv-5, Chondroitin sulfate synthase sqv-5 (Q7Z1Z1; experimental; PMID:12761549, PMID:12761550)
- Homo sapiens (Human): CSGALNACT2, Chondroitin sulfate N-acetylgalactosaminyltransferase 2 (Q8N6G5); CSGALNACT1, Chondroitin sulfate N-acetylgalactosaminyltransferase 1 (Q8TDX6; experimental; PMID:21160489, PMID:27599773)
- Mus musculus (Mouse): Csgalnact1, Chondroitin sulfate N-acetylgalactosaminyltransferase 1 (Q8BJQ9; by similarity); Csgalnact2, Chondroitin sulfate N-acetylgalactosaminyltransferase 2 (Q8C1F4)

Literature: PMID:12761549, PMID:12761550, PMID:11788602, PMID:3922754
